# PHYHIPL
Organism: Homo sapiens
Identifier: Q96FC7
Protein name: Phytanoyl-CoA hydroxylase-interacting protein-like

Regulation collected from pathway and interaction resources:
- IRX1 (Iroquois-class homeodomain protein IRX-1) represses transcription of PHYHIPL [GOA, SIGNOR; PMID 20440264]
- Binding partners, no direction known: PDE9A [HPRD, HuRI, SPIKE; PMID 16189514]

Intercellular roles and location: intracellular